MNXR207267: reaction in the MetaNetX namespace

Reaction: hydrogencarbonate (MNXM1094693) [side 1] + S-Glutathionyl-Ethacrynic-Acid (MNXM1372797) [side 1] + leukotriene F4 (MNXM738698) [side 2] = hydrogencarbonate (MNXM1094693) [side 2] + S-Glutathionyl-Ethacrynic-Acid (MNXM1372797) [side 2] + leukotriene F4 (MNXM738698) [side 1]
Mass and charge balanced. Transport between compartments.

The same reaction in each source database:
- VMH r2253: Bicarbonate [cytosol] + leukotriene F4 [extracellular] + S-Glutathionyl-Ethacrynic-Acid [cytosol] => Bicarbonate [extracellular] + leukotriene F4 [cytosol] + S-Glutathionyl-Ethacrynic-Acid [extracellular]
